SynGO synapse annotation of Doc2a
Organism: Rattus norvegicus
Type: Gene Ontology causal activity model
Rationale: is subcellular fractionation, Doc2A co-purifies with synaptic vesicles 1/9/2017 Pim - DOC2A has C2 domain 1 is involved in binding calcium and phospholipids. Experimental description: m&m (Subcellular fractionation)

Annotated activities:
1. activity of Doc2a [PMID 9115738]
   occurs in: extrinsic component of synaptic vesicle membrane (part of brain) [PMID 9115738]

Gene products: Doc2a